EC 2.7.11.22: cyclin-dependent kinase (BRENDA) (part 2 of 23)

Protein (continued):
- marine unicellular green algae strain isolated from the Thau lagoon, cyclin-dependent kinases CDKB and CDKA, as well as cyclin A and cyclin B are single copy genes, probably two isoforms of CDKA exist; Ostreococcus tauri [Corellou 2005]
- pregnant Wistar rats; Rattus norvegicus [Darios 2005]
- radiation-sensitive strain BALB/c and the radiation-resistant strain C57BL; Mus musculus [Baatout 2007]
- several strains; Aspergillus nidulans [Dou 2003]
- strains D6 and W2; Plasmodium falciparum [Woodard 2003]
- strains W303 and S288C and derivatives; Saccharomyces cerevisiae [Loog 2005]
- zebrafish; Danio rerio [Kesavapany 2004]
- CAK1 (P43568); Saccharomyces cerevisiae [Murakami 1995, Kaldis 1996]
- cdc2 (P04551); Schizosaccharomyces pombe [MacCoss 2002, Machida 2000, MacNeill 1993, Gould 1989, Brizuela 1987, Hindley 1984]
- CDC2 (P23111); Zea mays [Colasanti 1991]
- CDC2 (P54119); Histoplasma capsulatum [Di Lallo 1994]
- CDC2 (Q04770); Entamoeba histolytica [Lohia 1993]
- CDC2 (Q41639); Vigna aconitifolia [Hong 1993]
- CDC28 (P00546); Saccharomyces cerevisiae [Baur 1995, Lorincz 1984]
- CDC28 (P43063); Candida albicans [Damagnez 1996, Sherlock 1994, Navarro-Garcia 1995]
- CDC2A (Q38772), CDC2C (Q38774), CDC2D (Q38775); Antirrhinum majus [Fobert 1996]
- CDC2B (Q05006); Medicago sativa [Hirt 1993]
- cdk-1 (P34556); Caenorhabditis elegans [Wilson 1994, Boxem 1999, Mori 1994]
- CDK1 (P06493); Homo sapiens [Ohta 1998, Draetta 1988, Lee 1987, Chen 2007, North 2007, Beaujois 2017]
- CDK1 (P06493), CDK2 (P24941); Homo sapiens [Lee 2008, Costoya 2008]
- Cdk1 (P11440); Mus musculus [Th'ng 1990, Spurr 1990, Cisek 1989]
- CDK1 (P13863); Gallus gallus [Krek 1991, Krek 1989]
- cdk1 (P34112); Dictyostelium discoideum [Michaelis 1992]
- Cdk1 (P39951); Rattus norvegicus [Riabowol 1989]
- CDK1 (P48734); Bos taurus [Yang 1994]
- CDK1 (Q9W739); Rana dybowskii [Bandyopadhyay 2000]
- cdk1-b (P24033), cdk1-a (P35567); Xenopus laevis [Fesquet 1993, Pickham 1992]
- CDK10 (Q15131); Homo sapiens [Crawford 1999, Grana 1994b, Brambilla 1994]
- CDK11B (P21127); Homo sapiens [Eipers 1992, Bunnell 1990]
- CDK11B (P21127) (alpha2-2 isozyme); Homo sapiens [Sachs 2003]
- Cdk11b (P24788); Mus musculus [Kidd 1991]
- Cdk11b (P46892); Rattus norvegicus [Kerr 1994]
- CDK12 (Q9NYV4); Homo sapiens [Nagase 1998]
- CDK13 (Q14004), CDK12 (Q9NYV4); Homo sapiens [Liang 2015]
- CDK15 (Q96Q40); Homo sapiens [Hadano 2001]
- Cdk16 (Q04735), Cdk18 (Q04899); Mus musculus [Okuda 1992]
- Cdk17 (O35831), Cdk18 (O35832); Rattus norvegicus [Hirose 1997]
- CDK2 (O55076); Cricetulus griseus [Ellenrieder 2001]
- cdk2 (P23437); Xenopus laevis [Poon 1993, Paris 1991, Stern 1993, Clegg 1993, Jimenez 1990, Lehner 1990]
- Cdk2 (P23573); Drosophila melanogaster [Lehner 1990]
- Cdk2 (P23573), Pitslre (Q9VPC0); Drosophila melanogaster [Biggs 1992]
- CDK2 (P24941); Homo sapiens [Gray 1998, Lawrie 1997, Schulze-Gahmen 1996, Russo 1996a, Russo 1996b, De Azevedo 1996, Bourne 1996, Jeffrey 1995, De Bondt 1993, Gu 1992, Tsai 1991, Ninomiya-Tsuji 1991, Elledge 1991, Brana 2005, Yamasaki 2007, Finlay 2008, Bartova 2008, Chen 2008b, Talapati 2020]
- cdk2 (P43450); Carassius auratus [Hirai 1992]
- CDK2 (P48963); Mesocricetus auratus [Noguchi 1993]
- Cdk2 (P97377); Mus musculus [Liem 2008]
- Cdk2 (Q63699); Rattus norvegicus [Kotani 1995, Hosokawa 1995]
- Cdk20 (Q9JHU3); Mus musculus [Wohlbold 2006]
- CDK3 (Q00526), CDKL1 (Q00532), CDK6 (Q00534), CDK5 (Q00535), CDK16 (Q00536), CDK17 (Q00537), CDK18 (Q07002); Homo sapiens [Meyerson 1992]
- CDK4 (P11802); Homo sapiens [Hanks 1987, Soufir 1998, Elkahloun 1997, Zuo 1996, Wolfel 1995, Khatib 1993]
- CDK4 (P11802), CDK2 (P24941); Homo sapiens [Anderson 2008]
- Cdk4 (P30285); Mus musculus [Kato 1994, Matsushime 1992]
- Cdk4 (P30285), Cdk5 (P49615), Cdk7 (Q03147); Mus musculus [Ershler 1993]
- Cdk4 (P30285), Cdk7 (Q03147); Mus musculus [Gilardi-Hebenstreit 1992]
- Cdk4 (P35426); Rattus norvegicus [Cho 1993]
- cdk5 (P34117); Dictyostelium discoideum [Michaelis 1993]
- Cdk5 (P48609); Drosophila melanogaster [Hellmich 1994]
- Cdk5 (P48609), Pitslre (Q9VPC0); Drosophila melanogaster [Sauer 1996]
- Cdk5 (P49615); Mus musculus [Ohshima 1995, Ino 1994, Sen 2008]
- cdk5 (P51166); Xenopus laevis [Gervasi 1995]
- CDK5 (Q00535); Homo sapiens [Paoletti 2008, Malmstroem 2012]
- CDK5 (Q02399); Bos taurus [Lew 1992]
- Cdk5 (Q03114); Rattus norvegicus [Xiong 1992, Hellmich 1992, Avraham 2007]
- CDK6 (Q00534); Homo sapiens [Russo 1998]
- cdk7 (P20911); Xenopus laevis [Labbe 1994, Shuttleworth 1990]
- CDK7 (P50613); Homo sapiens [Tirode 1999, Akoulitchev 1998, Wu 1994, Tassan 1994, Levedakou 1994, Fisher 1994, Darbon 1994, Lewis 2008, Naseh 2016, Mbonye 2018]
- cdk7 (P54685); Dictyostelium discoideum [Michaelis 1995]
- Cdk7 (Q03147); Mus musculus [Stepanova 1994, Matsuoka 1994, Ershler 1992, Lewis 2008]
- CDK8 (P49336); Homo sapiens [Tassan 1995]

References:
[Gilardi-Hebenstreit 1992] Gilardi-Hebenstreit, P.; Nieto, M.A.; Frain, M.; Mattei, M.G.; Chestier, A.; Wilkinson, D.G.; Charnay, P. An Eph-related receptor protein tyrosine kinase gene segmentally expressed in the developing mouse hindbrain (1992), Oncogene, 7, 2499-2506.
[Hanks 1987] Hanks, S.K. Homology probing: identification of cDNA clones encoding members of the protein-serine kinase family (1987), Proc. Natl. Acad. Sci. USA, 84, 388-392.
[Wilson 1994] Wilson, R.; Ainscough, R.; Anderson, K.; Baynes, C.; Berks, M.; Bonfield, J.; Burton, J.; Connell, M.; Copsey, T.; Cooper, J.; et al. 2.2 Mb of contiguous nucleotide sequence from chromosome III of C. elegans (1994), Nature, 368, 32-38.
[Biggs 1992] Biggs, W.H.; Zipursky, S.L. Primary structure, expression, and signal-dependent tyrosine phosphorylation of a Drosophila homolog of extracellular signal-regulated kinase (1992), Proc. Natl. Acad. Sci. USA, 89, 6295-6299.
[Sauer 1996] Sauer, K.; Weigmann, K.; Sigrist, S.; Lehner, C.F. Novel members of the cdc2-related kinase family in Drosophila: cdk4/6, cdk5, PFTAIRE, and PITSLRE kinase (1996), Mol. Biol. Cell, 7, 1759-1769.
[Hirose 1997] Hirose, T.; Tamaru, T.; Okumura, N.; Nagai, K.; Okada, M. PCTAIRE 2, a Cdc2-related serine/threonine kinase, is predominantly expressed in terminally differentiated neurons (1997), Eur. J. Biochem., 249, 481-488.
[Ellenrieder 2001] Ellenrieder, C.; Bartosch, B.; Lee, G.Y.; Murphy, M.; Sweeney, C.; Hergersberg, M.; Carrington, M.; Jaussi, R.; Hunt, T. The long form of CDK2 arises via alternative splicing and forms an active protein kinase with cyclins A and E (2001), DNA Cell Biol., 20, 413-423.
[Baur 1995] Baur, S.; Becker, J.; Li, Z.; Niegemann, E.; Wehner, E.; Wolter, R.; Brendel, M. Sequence analysis of a 5.6 kb fragment of chromosome II from Saccharomyces cerevisiae reveals two new open reading frames next to CDC28 (1995), Yeast, 11, 455-458.
[Lorincz 1984] Lorincz, A.T.; Reed, S.I. Primary structure homology between the product of yeast cell division control gene CDC28 and vertebrate oncogenes (1984), Nature, 307, 183-185.
[MacCoss 2002] MacCoss, M.J.; McDonald, W.H.; Saraf, A.; Sadygov, R.; Clark, J.M.; Tasto, J.J.; Gould, K.L.; Wolters, D.; Washburn, M.; Weiss, A.; Clark, J.I.; Yates, J.R. Shotgun identification of protein modifications from protein complexes and lens tissue (2002), Proc. Natl. Acad. Sci. USA, 99, 7900-7905.
[Machida 2000] Machida, M.; Yamazaki, S.; Kunihiro, S.; Tanaka, T.; Kushida, N.; Jinnno, K.; Haikawa, Y.; Yamazaki, J.; Yamamoto, S.; Sekine, M.; Oguchi, A.; Nagai, Y.; Sakai, M.; Aoki, K.; Ogura, K.; Kudoh, Y.; Kikuchi, H.; Zhang, M.Q.; Yanagida, M. A 38 kb segment containing the cdc2 gene from the left arm of fission yeast chromosome II: sequence analysis and characterization of the genomic DNA and cDNAs encoded on the segment (2000), Yeast, 16, 71-80.
[MacNeill 1993] MacNeill, S.A.; Nurse, P. Mutational analysis of the fission yeast p34cdc2 protein kinase gene (1993), Mol. Gen. Genet., 236, 415-426.
[Gould 1989] Gould, K.L.; Nurse, P. Tyrosine phosphorylation of the fission yeast cdc2+ protein kinase regulates entry into mitosis (1989), Nature, 342, 39-45.
[Brizuela 1987] Brizuela, L.; Draetta, G.; Beach, D. p13suc1 acts in the fission yeast cell division cycle as a component of the p34cdc2 protein kinase (1987), EMBO J., 6, 3507-3514.
[Hindley 1984] Hindley, J.; Phear, G.A. Sequence of the cell division gene CDC2 from Schizosaccharomyces pombe; patterns of splicing and homology to protein kinases (1984), Gene, 31, 129-134.
[Ohta 1998] Ohta, T.; Okamoto, K.; Isohashi, F.; Shibata, K.; Fukuda, M.; Yamaguchi, S.; Xiong, Y. T-loop deletion of CDC2 from breast cancer tissues eliminates binding to cyclin B1 and cyclin-dependent kinase inhibitor p21 (1998), Cancer Res., 58, 1095-1098.
[Draetta 1988] Draetta, G.; Beach, D. Activation of cdc2 protein kinase during mitosis in human cells: cell cycle-dependent phosphorylation and subunit rearrangement (1988), Cell, 54, 17-26.
[Lee 1987] Lee, M.G.; Nurse, P. Complementation used to clone a human homologue of the fission yeast cell cycle control gene cdc2 (1987), Nature, 327, 31-35.
[Th'ng 1990] Th'ng, J.P.; Wright, P.S.; Hamaguchi, J.; Lee, M.G.; Norbury, C.J.; Nurse, P.; Bradbury, E.M. The FT210 cell line is a mouse G2 phase mutant with a temperature-sensitive CDC2 gene product (1990), Cell, 63, 313-324.
[Spurr 1990] Spurr, N.K.; Gough, A.C.; Lee, M.G. Cloning of the mouse homologue of the yeast cell cycle control gene cdc2 (1990), DNA Seq., 1, 49-54.
[Cisek 1989] Cisek, L.J.; Corden, J.L. Phosphorylation of RNA polymerase by the murine homologue of the cell-cycle control protein cdc2 (1989), Nature, 339, 679-684.
[Soufir 1998] Soufir, N.; Avril, M.F.; Chompret, A.; Demenais, F.; Bombled, J.; Spatz, A.; Stoppa-Lyonnet, D.; Benard, J.; Bressac-de Paillerets, B. Prevalence of p16 and CDK4 germline mutations in 48 melanoma-prone families in France. The French Familial Melanoma Study Group (1998), Hum. Mol. Genet., 7, 209-216.
[Elkahloun 1997] Elkahloun, A.G.; Krizman, D.B.; Wang, Z.; Hofmann, T.A.; Roe, B.; Meltzer, P.S. Transcript mapping in a 46-kb sequenced region at the core of 12q13.3 amplification in human cancers (1997), Genomics, 42, 295-301.
[Zuo 1996] Zuo, L.; Weger, J.; Yang, Q.; Goldstein, A.M.; Tucker, M.A.; Walker, G.J.; Hayward, N.; Dracopoli, N.C. Germline mutations in the p16INK4a binding domain of CDK4 in familial melanoma (1996), Nat. Genet., 12, 97-99.
[Wolfel 1995] Wolfel, T.; Hauer, M.; Schneider, J.; Serrano, M.; Wolfel, C.; Klehmann-Hieb, E.; De Plaen, E.; Hankeln, T.; Meyer zum Buschenfelde, K.H.; Beach, D. A p16INK4a-insensitive CDK4 mutant targeted by cytolytic T lymphocytes in a human melanoma (1995), Science, 269, 1281-1284.
[Khatib 1993] Khatib, Z.A.; Matsushime, H.; Valentine, M.; Shapiro, D.N.; Sherr, C.J.; Look, A.T. Coamplification of the CDK4 gene with MDM2 and GLI in human sarcomas (1993), Cancer Res., 53, 5535-5541.
[Krek 1991] Krek, W.; Nigg, E.A. Differential phosphorylation of vertebrate p34cdc2 kinase at the G1/S and G2/M transitions of the cell cycle: identification of major phosphorylation sites (1991), EMBO J., 10, 305-316.
[Krek 1989] Krek, W.; Nigg, E.A. Structure and developmental expression of the chicken CDC2 kinase (1989), EMBO J., 8, 3071-3078.
[Labbe 1994] Labbe, J.C.; Martinez, A.M.; Fesquet, D.; Capony, J.P.; Darbon, J.M.; Derancourt, J.; Devault, A.; Morin, N.; Cavadore, J.C.; Doree, M. p40MO15 associates with a p36 subunit and requires both nuclear translocation and Thr176 phosphorylation to generate cdk-activating kinase activity in Xenopus oocytes (1994), EMBO J., 13, 5155-5164.
[Shuttleworth 1990] Shuttleworth, J.; Godfrey, R.; Colman, A. p40MO15, a cdc2-related protein kinase involved in negative regulation of meiotic maturation of Xenopus oocytes (1990), EMBO J., 9, 3233-3240.
[Eipers 1992] Eipers, P.G.; Lahti, J.M.; Kidd, V.J. Structure and expression of the human p58clk-1 protein kinase chromosomal gene (1992), Genomics, 13, 613-621.
[Bunnell 1990] Bunnell, B.A.; Heath, L.S.; Adams, D.E.; Lahti, J.M.; Kidd, V.J. Increased expression of a 58-kDa protein kinase leads to changes in the CHO cell cycle (1990), Proc. Natl. Acad. Sci. USA, 87, 7467-7471.
[Colasanti 1991] Colasanti, J.; Tyers, M.; Sundaresan, V. Isolation and characterization of cDNA clones encoding a functional p34cdc2 homologue from Zea mays (1991), Proc. Natl. Acad. Sci. USA, 88, 3377-3381.
[Poon 1993] Poon, R.Y.; Yamashita, K.; Adamczewski, J.P.; Hunt, T.; Shuttleworth, J. The cdc2-related protein p40MO15 is the catalytic subunit of a protein kinase that can activate p33cdk2 and p34cdc2 (1993), EMBO J., 12, 3123-3132.
[Paris 1991] Paris, J.; Le Guellec, R.; Couturier, A.; Le Guellec, K.; Omilli, F.; Camonis, J.; MacNeill, S.; Philippe, M. Cloning by differential screening of a Xenopus cDNA coding for a protein highly homologous to cdc2 (1991), Proc. Natl. Acad. Sci. USA, 88, 1039-1043.
[Stern 1993] Stern, B.; Ried, G.; Clegg, N.J.; Grigliatti, T.A.; Lehner, C.F. Genetic analysis of the Drosophila cdc2 homolog (1993), Development, 117, 219-232.
[Clegg 1993] Clegg, N.J.; Whitehead, I.P.; Williams, J.A.; Spiegelman, G.B.; Grigliatti, T.A. A developmental and molecular analysis of Cdc2 mutations in Drosophila melanogaster (1993), Genome, 36, 676-685.
[Jimenez 1990] Jimenez, J.; Alphey, L.; Nurse, P.; Glover, D.M. Complementation of fission yeast cdc2ts and cdc25ts mutants identifies two cell cycle genes from Drosophila: a cdc2 homologue and string (1990), EMBO J., 9, 3565-3571.
[Lehner 1990] Lehner, C.F.; O'Farrell, P.H. Drosophila cdc2 homologul: a functional homolog is coexpressed with a cognate variant (1990), EMBO J., 9, 3573-3581.
[Fesquet 1993] Fesquet, D.; Labbe, J.C.; Derancourt, J.; Capony, J.P.; Galas, S.; Girard, F.; Lorca, T.; Shuttleworth, J.; Doree, M.; Cavadore, J.C. The MO15 gene encodes the catalytic subunit of a protein kinase that activates cdc2 and other cyclin-dependent kinases (CDKs) through phosphorylation of Thr161 and its homologues (1993), EMBO J., 12, 3111-3121.
[Pickham 1992] Pickham, K.M.; Meyer, A.N.; Li, J.; Donoghue, D.J. Requirement of mosXe protein kinase for meiotic maturation of Xenopus oocytes induced by a cdc2 mutant lacking regulatory phosphorylation sites (1992), Mol. Cell. Biol., 12, 3192-3203.
[Kidd 1991] Kidd, V.J.; Luo, W.; Xiang, J.L.; Tu, F.; Easton, J.; McCune, S.; Snead, M.L. Regulated expression of a cell division control-related protein kinase during development (1991), Cell Growth Differ., 2, 85-93.
[Gray 1998] Gray, N.S.; Wodicka, L.; Thunnissen, A.M.; Norman, T.C.; Kwon, S.; Espinoza, F.H.; Morgan, D.O.; Barnes, G.; LeClerc, S.; Meijer, L.; Kim, S.H.; Lockhart, D.J.; Schultz, P.G. Exploiting chemical libraries, structure, and genomics in the search for kinase inhibitors (1998), Science, 281, 533-538.
[Lawrie 1997] Lawrie, A.M.; Noble, M.E.; Tunnah, P.; Brown, N.R.; Johnson, L.N.; Endicott, J.A. Protein kinase inhibition by staurosporine revealed in details of the molecular interaction with CDK2 (1997), Nat. Struct. Biol., 4, 796-801.
[Schulze-Gahmen 1996] Schulze-Gahmen, U.; De Bondt, H.L.; Kim, S.H. High-resolution crystal structures of human cyclin-dependent kinase 2 with and without ATP: bound waters and natural ligand as guides for inhibitor design (1996), J. Med. Chem., 39, 4540-4546.
[Russo 1996a] Russo, A.A.; Jeffrey, P.D.; Pavletich, N.P. Structural basis of cyclin-dependent kinase activation by phosphorylation (1996), Nat. Struct. Biol., 3, 696-700.
[Russo 1996b] Russo, A.A.; Jeffrey, P.D.; Patten, A.K.; Massague, J.; Pavletich, N.P. Crystal structure of the p27Kip1 cyclin-dependent-kinase inhibitor bound to the cyclin A-Cdk2 complex (1996), Nature, 382, 325-331.
[De Azevedo 1996] De Azevedo, W.F., Jr.; Mueller-Dieckmann, H.J.; Schulze-Gahmen, U.; Worland, P.J.; Sausville, E.; Kim, S.H. Structural basis for specificity and potency of a flavonoid inhibitor of human CDK2, a cell cycle kinase (1996), Proc. Natl. Acad. Sci. USA, 93, 2735-2740.
[Bourne 1996] Bourne, Y.; Watson, M.H.; Hickey, M.J.; Holmes, W.; Rocque, W.; Reed, S.I.; Tainer, J.A. Crystal structure and mutational analysis of the human CDK2 kinase complex with cell cycle-regulatory protein CksHs1 (1996), Cell, 84, 863-874.
[Jeffrey 1995] Jeffrey, P.D.; Russo, A.A.; Polyak, K.; Gibbs, E.; Hurwitz, J.; Massague, J.; Pavletich, N.P. Mechanism of CDK activation revealed by the structure of a cyclinA-CDK2 complex (1995), Nature, 376, 313-320.
[De Bondt 1993] De Bondt, H.L.; Rosenblatt, J.; Jancarik, J.; Jones, H.D.; Morgan, D.O.; Kim, S.H. Crystal structure of cyclin-dependent kinase 2 (1993), Nature, 363, 595-602.
[Gu 1992] Gu, Y.; Rosenblatt, J.; Morgan, D.O. Cell cycle regulation of CDK2 activity by phosphorylation of Thr160 and Tyr15 (1992), EMBO J., 11, 3995-4005.
[Tsai 1991] Tsai, L.H.; Harlow, E.; Meyerson, M. Isolation of the human cdk2 gene that encodes the cyclin A- and adenovirus E1A-associated p33 kinase (1991), Nature, 353, 174-177.
[Ninomiya-Tsuji 1991] Ninomiya-Tsuji, J.; Nomoto, S.; Yasuda, H.; Reed, S.I.; Matsumoto, K. Cloning of a human cDNA encoding a CDC2-related kinase by complementation of a budding yeast cdc28 mutation (1991), Proc. Natl. Acad. Sci. USA, 88, 9006-9010.
[Elledge 1991] Elledge, S.J.; Spottswood, M.R. A new human p34 protein kinase, CDK2, identified by complementation of a cdc28 mutation in Saccharomyces cerevisiae, is a homolog of Xenopus Eg1 (1991), EMBO J., 10, 2653-2659.
[Ershler 1993] Ershler, M.; Nagorskaya, T.V.; Visser, J.W.; Belyavsky, A.V. Novel CDC2-related protein kinases produced in murine hematopoietic stem cells (1993), Gene, 124, 305-306.
[Kato 1994] Kato, J.Y.; Matsuoka, M.; Strom, D.K.; Sherr, C.J. Regulation of cyclin D-dependent kinase 4 (cdk4) by cdk4-activating kinase (1994), Mol. Cell. Biol., 14, 2713-2721.
[Matsushime 1992] Matsushime, H.; Ewen, M.E.; Strom, D.K.; Kato, J.Y.; Hanks, S.K.; Roussel, M.F.; Sherr, C.J. Identification and properties of an atypical catalytic subunit (p34PSK-J3/cdk4) for mammalian D type G1 cyclins (1992), Cell, 71, 323-334.
[Michaelis 1992] Michaelis, C.; Weeks, G. Isolation and characterization of a cdc 2 cDNA from Dictyostelium discoideum (1992), Biochim. Biophys. Acta, 1132, 35-42.
[Michaelis 1993] Michaelis, C.; Weeks, G. The isolation from a unicellular organism, Dictyostelium discoideum, of a highly-related cdc2 gene with characteristics of the PCTAIRE subfamily (1993), Biochim. Biophys. Acta, 1179, 117-124.
[Boxem 1999] Boxem, M.; Srinivasan, D.G.; van den Heuvel, S. The Caenorhabditis elegans gene ncc-1 encodes a cdc2-related kinase required for M phase in meiotic and mitotic cell divisions, but not for S phase (1999), Development, 126, 2227-2239.
[Mori 1994] Mori, H.; Palmer, R.E.; Sternberg, P.W. The identification of a Caenorhabditis elegans homolog of p34cdc2 kinase (1994), Mol. Gen. Genet., 245, 781-786.
[Cho 1993] Cho, F.S.; Phillips, K.S.; Khan, S.A.; Weaver, T.E. Cloning of the rat cyclin-dependent kinase 4 cDNA: implication in proliferation-dependent expression in rat tissues (1993), Biochem. Biophys. Res. Commun., 191, 860-865.
[Riabowol 1989] Riabowol, K.; Draetta, G.; Brizuela, L.; Vandre, D.; Beach, D. The cdc2 kinase is a nuclear protein that is essential for mitosis in mammalian cells (1989), Cell, 57, 393-401.
[Damagnez 1996] Damagnez, V.; Cottarel, G. Candida albicans CDK1 and CYB1: cDNA homologues of the cdc2/CDC28 and cdc13/CLB1/CLB2 cell cycle control genes (1996), Gene, 172, 137-141.
[Sherlock 1994] Sherlock, G.; Bahman, A.M.; Mahal, A.; Shieh, J.C.; Ferreira, M.; Rosamond, J. Molecular cloning and analysis of CDC28 and cyclin homologues from the human fungal pathogen Candida albicans (1994), Mol. Gen. Genet., 245, 716-723.
[Navarro-Garcia 1995] Navarro-Garcia, F.; Sanchez, M.; Pla, J.; Nombela, C. Functional characterization of the MKC1 gene of Candida albicans, which encodes a mitogen-activated protein kinase homolog related to cell integrity (1995), Mol. Cell. Biol., 15, 2197-2206.
[Hirai 1992] Hirai, T.; Yamashita, M.; Yoshikuni, M.; Tokumoto, T.; Kajiura, H.; Sakai, N.; Nagahama, Y. Isolation and characterization of goldfish cdk2, a cognate variant of the cell cycle regulator cdc2 (1992), Dev. Biol., 152, 113-120.
[Kerr 1994] Kerr, M.; Fischer, J.E.; Purushotham, K.R.; Gao, D.; Nakagawa, Y.; Maeda, N.; Ghanta, V.; Hiramoto, R.; Chegini, N.; Humphreys-Beher, M.G. Characterization of the synthesis and expression of the GTA-kinase from transformed and normal rodent cells (1994), Biochim. Biophys. Acta, 1218, 375-387.
[Hellmich 1994] Hellmich, M.R.; Kennison, J.A.; Hampton, L.L.; Battey, J.F. Cloning and characterization of the Drosophila melanogaster CDK5 homolog (1994), FEBS Lett., 356, 317-321.
[Yang 1994] Yang, L.; Farin, C.E. Identification of cDNAs encoding bovine cyclin B and Cdk1/Cdc2 (1994), Gene, 141, 283-286.
[Noguchi 1993] Noguchi, E.; Sekiguchi, T.; Yamashita, K.; Nishimoto, T. Molecular cloning and identification of two types of hamster cyclin-dependent kinases: cdk2 and cdk2L (1993), Biochem. Biophys. Res. Commun., 197, 1524-1529.
[Tassan 1995] Tassan, J.P.; Jaquenoud, M.; Leopold, P.; Schultz, S.J.; Nigg, E.A. Identification of human cyclin-dependent kinase 8, a putative protein kinase partner for cyclin C (1995), Proc. Natl. Acad. Sci. USA, 92, 8871-8875.
[Ohshima 1995] Ohshima, T.; Nagle, J.W.; Pant, H.C.; Joshi, J.B.; Kozak, C.A.; Brady, R.O.; Kulkarni, A.B. Molecular cloning and chromosomal mapping of the mouse cyclin-dependent kinase 5 gene (1995), Genomics, 28, 585-588.
[Ino 1994] Ino, H.; Ishizuka, T.; Chiba, T.; Tatibana, M. Expression of CDK5 (PSSALRE kinase), a neural cdc2-related protein kinase, in the mature and developing mouse central and peripheral nervous systems (1994), Brain Res., 661, 196-206.
[Tirode 1999] Tirode, F.; Busso, D.; Coin, F.; Egly, J.M. Reconstitution of the transcription factor TFIIH: assignment of functions for the three enzymatic subunits, XPB, XPD, and cdk7 (1999), Mol. Cell, 3, 87-95.
[Akoulitchev 1998] Akoulitchev, S.; Reinberg, D. The molecular mechanism of mitotic inhibition of TFIIH is mediated by phosphorylation of CDK7 (1998), Genes Dev., 12, 3541-3550.
[Wu 1994] Wu, L.; Yee, A.; Liu, L.; Carbonaro-Hall, D.; Venkatesan, N.; Tolo, V.T.; Hall, F.L. Molecular cloning of the human CAK1 gene encoding a cyclin-dependent kinase-activating kinase (1994), Oncogene, 9, 2089-2096.
[Tassan 1994] Tassan, J.P.; Schultz, S.J.; Bartek, J.; Nigg, E.A. Cell cycle analysis of the activity, subcellular localization, and subunit composition of human CAK (CDK-activating kinase) (1994), J. Cell. Biol., 127, 467-478.
[Levedakou 1994] Levedakou, E.N.; He, M.; Baptist, E.W.; Craven, R.J.; Cance, W.G.; Welcsh, P.L.; Simmons, A.; Naylor, S.L.; Leach, R.J.; Lewis, T.B.; et al. Two novel human serine/threonine kinases with homologies to the cell cycle regulating Xenopus MO15, and NIMA kinases: cloning and characterization of their expression pattern (1994), Oncogene, 9, 1977-1988.
[Fisher 1994] Fisher, R.P.; Morgan, D.O. A novel cyclin associates with MO15/CDK7 to form the CDK-activating kinase (1994), Cell, 78, 713-724.
[Darbon 1994] Darbon, J.M.; Devault, A.; Taviaux, S.; Fesquet, D.; Martinez, A.M.; Galas, S.; Cavadore, J.C.; Doree, M.; Blanchard, J.M. Cloning, expression and subcellular localization of the human homolog of p40MO15 catalytic subunit of cdk-activating kinase (1994), Oncogene, 9, 3127-3138.
[Gervasi 1995] Gervasi, C.; Szaro, B.G. The Xenopus laevis homologue to the neuronal cyclin-dependent kinase (cdk5) is expressed in embryos by gastrulation (1995), Brain Res. Mol. Brain Res., 33, 192-200.
[Di Lallo 1994] Di Lallo, G.; Gargano, S.; Maresca, B. The Histoplasma capsulatum cdc2 gene is transcriptionally regulated during the morphologic transition (1994), Gene, 140, 51-57.
[Michaelis 1995] Michaelis, C.; Luo, Q.; Weeks, G. A Dictyostelium discoideum gene, which is highly related to mo15 from Xenopus, is expressed during growth but not during development (1995), Biochem. Cell Biol., 73, 51-58.
[Meyerson 1992] Meyerson, M.; Enders, G.H.; Wu, C.L.; Su, L.K.; Gorka, C.; Nelson, C.; Harlow, E.; Tsai, L.H. A family of human cdc2-related protein kinases (1992), EMBO J., 11, 2909-2917.
[Russo 1998] Russo, A.A.; Tong, L.; Lee, J.O.; Jeffrey, P.D.; Pavletich, N.P. Structural basis for inhibition of the cyclin-dependent kinase Cdk6 by the tumour suppressor p16INK4a (1998), Nature, 395, 237-243.
[Lew 1992] Lew, J.; Winkfein, R.J.; Paudel, H.K.; Wang, J.H. Brain proline-directed protein kinase is a neurofilament kinase which displays high sequence homology to p34cdc2 (1992), J. Biol. Chem., 267, 25922-25926.
[Xiong 1992] Xiong, Y.; Zhang, H.; Beach, D. D Type cyclins associate with multiple protein kinases and the DNA replication and repair factor PCNA (1992), Cell, 71, 505-514.
[Hellmich 1992] Hellmich, M.R.; Pant, H.C.; Wada, E.; Battey, J.F. Neuronal cdc2-like kinase: a cdc2-related protein kinase with predominantly neuronal expression (1992), Proc. Natl. Acad. Sci. USA, 89, 10867-10871.
[Stepanova 1994] Stepanova, L.; Ershler, M.A.; Belyavsky, A.V. Sequence of the cDNA encoding murine CRK4 protein kinase (1994), Gene, 149, 321-324.
[Matsuoka 1994] Matsuoka, M.; Kato, J.Y.; Fisher, R.P.; Morgan, D.O.; Sherr, C.J. Activation of cyclin-dependent kinase 4 (cdk4) by mouse MO15-associated kinase (1994), Mol. Cell. Biol., 14, 7265-7275.
[Ershler 1992] Ershler, M.A.; Nagorskaia, T.V.; Fisser Ia, V.; Beliavskii, A.V. Identification of new protein kinase genes, similar to kinases of the cdc2 family and expressed in murine hematopoietic stem cells (1992), Dokl. Akad. Nauk, 324, 893-897.
[Okuda 1992] Okuda, T.; Cleveland, J.L.; Downing, J.R. PCTAIRE-1 and PCTAIRE-3, two members of a novel cdc2/CDC28-related protein kinase gene family (1992), Oncogene, 7, 2249-2258.
[Lohia 1993] Lohia, A.; Samuelson, J. Cloning of the Eh cdc2 gene from Entamoeba histolytica encoding a protein kinase p34cdc2 homologue (1993), Gene, 127, 203-207.
[Hirt 1993] Hirt, H.; Pay, A.; Bogre, L.; Meskiene, I.; Heberle-Bors, E. cdc2MsB, a cognate cdc2 gene from alfalfa, complements the G1/S but not the G2/M transition of budding yeast cdc28 mutants (1993), Plant J., 4, 61-69.
[Crawford 1999] Crawford, J.; Ianzano, L.; Savino, M.; Whitmore, S.; Cleton-Jansen, A.M.; Settasatian, C.; d'apolito, M.; Seshadri, R.; Pronk, J.C.; Auerbach, A.D.; Verlander, P.C.; Mathew, C.G.; Tipping, A.J.; Doggett, N.A.; Zelante, L.; Callen, D.F.; Savoia, A. The PISSLRE gene: structure, exon skipping, and exclusion as tumor suppressor in breast cancer (1999), Genomics, 56, 90-97.
[Grana 1994b] Grana, X.; Claudio, P.P.; De Luca, A.; Sang, N.; Giordano, A. PISSLRE, a human novel CDC2-related protein kinase (1994), Oncogene, 9, 2097-2103.
[Brambilla 1994] Brambilla, R.; Draetta, G. Molecular cloning of PISSLRE, a novel putative member of the cdk family of protein serine/threonine kinases (1994), Oncogene, 9, 3037-3041.
[Fobert 1996] Fobert, P.R.; Gaudin, V.; Lunness, P.; Coen, E.S.; Doonan, J.H. Distinct classes of cdc2-related genes are differentially expressed during the cell division cycle in plants (1996), Plant Cell, 8, 1465-1476.
[Hong 1993] Hong, Z.; Miao, G.H.; Verma, D.P. p34cdc2 protein kinase homolog from mothbean (Vigna aconitifolia) (1993), Plant Physiol., 101, 1399-1400.
[Kotani 1995] Kotani, S.; Endo, T.; Kitagawa, M.; Higashi, H.; Onaya, T. A variant form of cyclin-dependent kinase 2 (Cdk2) in a malignantly transformed rat thyroid (FRTL-Tc) cell line (1995), Oncogene, 10, 663-669.
[Hosokawa 1995] Hosokawa, Y.; Yang, M.; Kaneko, S.; Tanaka, M.; Nakashima, K. Synergistic gene expressions of cyclin E, cdk2, cdk5 and E2F-1 during the prolactin-induced G1/S transition in rat Nb2 pre-T lymphoma cells (1995), Biochem. Mol. Biol. Int., 37, 393-399.
[Hadano 2001] Hadano, S.; Hand, C.K.; Osuga, H.; Yanagisawa, Y.; Otomo, A.; Devon, R.S.; Miyamoto, N.; Showguchi-Miyata, J.; Okada, Y.; Singaraja, R.; Figlewicz, D.A.; Kwiatkowski, T.; Hosler, B.A.; Sagie, T.; Skaug, J.; Nasir, J.; Brown, R.H., Jr.; Scherer, S.W.; Rouleau, G.A.; Hayden, M.R.; Ikeda, J.E. A gene encoding a putative GTPase regulator is mutated in familial amyotrophic lateral sclerosis 2 (2001), Nat. Genet., 29, 166-173.
[Nagase 1998] Nagase, T.; Ishikawa, K.; Suyama, M.; Kikuno, R.; Hirosawa, M.; Miyajima, N.; Tanaka, A.; Kotani, H.; Nomura, N.; Ohara, O. Prediction of the coding sequences of unidentified human genes. XII. The complete sequences of 100 new cDNA clones from brain which code for large proteins in vitro (1998), DNA Res., 5, 355-364.
[Bandyopadhyay 2000] Bandyopadhyay, J.; Bandyopadhyay, A.; Choi, H.S.; Kwon, H.B.; Kang, H.M. Cloning and characterization of cDNA encoding cdc2 kinase, a component of maturation-promoting factor, in Rana dybowskii (2000), Gen. Comp. Endocrinol., 117, 313-322.
[Murakami 1995] Murakami, Y.; Naitou, M.; Hagiwara, H.; Shibata, T.; Ozawa, M.; Sasanuma, S.; Sasanuma, M.; Tsuchiya, Y.; Soeda, E.; Yokoyama, K.; et al. Analysis of the nucleotide sequence of chromosome VI from Saccharomyces cerevisiae (1995), Nat. Genet., 10, 261-268.
[Kaldis 1996] Kaldis, P.; Sutton, A.; Solomon, M.J. The Cdk-activating kinase (CAK) from budding yeast (1996), Cell, 86, 553-564.
[Darios 2005] Darios, F.; Muriel, M.P.; Khondiker, M.E.; Brice, A.; Ruberg, M. Neurotoxic calcium transfer from endoplasmic reticulum to mitochondria is regulated by cyclin-dependent kinase 5-dependent phosphorylation of tau (2005), J. Neurosci., 25, 4159-4168.
[Sachs 2003] Sachs, N.A.; Vaillancourt, R.R. Cyclin-dependent kinase 11p110 activity in the absence of CK2 (2003), Biochim. Biophys. Acta, 1624, 98-108.
[Kesavapany 2004] Kesavapany, S.; Li, B.S.; Amin, N.; Zheng, Y.L.; Grant, P.; Pant, H.C. Neuronal cyclin-dependent kinase 5: role in nervous system function and its specific inhibition by the Cdk5 inhibitory peptide (2004), Biochim. Biophys. Acta, 1697, 143-153.
[Dou 2003] Dou, X.; Wu, D.; An, W.; Davies, J.; Hashmi, S.B.; Ukil, L.; Osmani, S.A. The PHOA and PHOB cyclin-dependent kinases perform an essential function in Aspergillus nidulans (2003), Genetics, 165, 1105-1115.
[Woodard 2003] Woodard, C.L.; Li, Z.; Kathcart, A.K.; Terrell, J.; Gerena, L.; Lopez-Sanchez, M.; Kyle, D.E.; Bhattacharjee, A.K.; Nichols, D.A.; Ellis, W.; Prigge, S.T.; Geyer, J.A.; Waters, N.C. Oxindole-based compounds are selective inhibitors of Plasmodium falciparum cyclin dependent protein kinases (2003), J. Med. Chem., 46, 3877-3882.
[Brana 2005] Brana, M.F.; Cacho, M.; Garcia, M.L.; Mayoral, E.P.; Lopez, B.; de Pascual-Teresa, B.; Ramos, A.; Acero, N.; Llinares, F.; Munoz-Mingarro, D.; Lozach, O.; Meijer, L. Pyrazolo[3,4-c]pyridazines as novel and selective inhibitors of cyclin-dependent kinases (2005), J. Med. Chem., 48, 6843-6854.
[Loog 2005] Loog, M.; Morgan, D.O. Cyclin specificity in the phosphorylation of cyclin-dependent kinase substrates (2005), Nature, 434, 104-108.
[Corellou 2005] Corellou, F.; Camasses, A.; Ligat, L.; Peaucellier, G.; Bouget, F.Y. Atypical regulation of a green lineage-specific B-type cyclin-dependent kinase (2005), Plant Physiol., 138, 1627-1636.
[Wohlbold 2006] Wohlbold, L.; Larochelle, S.; Liao, J.C.; Livshits, G.; Singer, J.; Shokat, K.M.; Fisher, R.P. The cyclin-dependent kinase (CDK) family member PNQALRE/CCRK supports cell proliferation but has no intrinsic CDK-activating kinase (CAK) activity (2006), Cell Cycle, 5, 546-554.
[Baatout 2007] Baatout, S.; Mueller, W.; Michaux, A.; Buset, J.; Schoonjans, W.; Jacquet, P. Histone H1 and cdk1 kinase activities in early embryos of four mouse strains after X-irradiation (2007), In Vivo, 21, 571-582.
[Avraham 2007] Avraham, E.; Rott, R.; Liani, E.; Szargel, R.; Engelender, S. Phosphorylation of Parkin by the cyclin-dependent kinase 5 at the linker region modulates its ubiquitin-ligase activity and aggregation (2007), J. Biol. Chem., 282, 12842-12850.
[Yamasaki 2007] Yamasaki, F.; Zhang, D.; Bartholomeusz, C.; Sudo, T.; Hortobagyi, G.N.; Kurisu, K.; Ueno, N.T. Sensitivity of breast cancer cells to erlotinib depends on cyclin-dependent kinase 2 activity (2007), Mol. Cancer Ther., 6, 2168-2177.
[Chen 2007] Chen, S.; Chen, L.; Le, N.T.; Zhao, C.; Sidduri, A.; Lou, J.P.; Michoud, C.; Portland, L.; Jackson, N.; Liu, J.J.; Konzelmann, F.; Chi, F.; Tovar, C.; Xiang, Q.; Chen, Y.; Wen, Y.; Vassilev, L.T. Synthesis and activity of quinolinyl-methylene-thiazolinones as potent and selective cyclin-dependent kinase 1 inhibitors (2007), Bioorg. Med. Chem. Lett., 17, 2134-2138.
[Lee 2008] Lee, J.; Choi, H.; Kim, K.H.; Jeong, S.; Park, J.W.; Baek, C.S.; Lee, S.H. Synthesis and biological evaluation of 3,5-diaminoindazoles as cyclin-dependent kinase inhibitors (2008), Bioorg. Med. Chem. Lett., 18, 2292-2295.
[Finlay 2008] Finlay, M.R.; Acton, D.G.; Andrews, D.M.; Barker, A.J.; Dennis, M.; Fisher, E.; Graham, M.A.; Green, C.P.; Heaton, D.W.; Karoutchi, G.; Loddick, S.A.; Morgentin, R.; Roberts, A.; Tucker, J.A.; Weir, H.M. Imidazole piperazines: SAR and development of a potent class of cyclin-dependent kinase inhibitors with a novel binding mode (2008), Bioorg. Med. Chem. Lett., 18, 4442-4446.
[Anderson 2008] Anderson, M.; Andrews, D.M.; Barker, A.J.; Brassington, C.A.; Breed, J.; Byth, K.F.; Culshaw, J.D.; Finlay, M.R.; Fisher, E.; McMiken, H.H.; Green, C.P.; Heaton, D.W.; Nash, I.A.; Newcombe, N.J.; Oakes, S.E.; Pauptit, R.A.; Roberts, A.; Stanway, J.J.; Thomas, A.P.; Tucker, J.A.; Walker, M.; Weir, H.M. Imidazoles: SAR and development of a potent class of cyclin-dependent kinase inhibitors (2008), Bioorg. Med. Chem. Lett., 18, 5487-5492.
[Sen 2008] Sen, A.; Thom, M.; Nikolic, M.; Sisodiya, S.M. The potential role of cyclin-dependent kinase 5 in focal cortical dysplasia (2008), Dev. Neurosci., 30, 96-104.
[North 2007] North, B.J.; Verdin, E. Mitotic regulation of SIRT2 by cyclin-dependent kinase 1-dependent phosphorylation (2007), J. Biol. Chem., 282, 19546-19555.
[Liem 2008] Liem, D.A.; Zhao, P.; Angelis, E.; Chan, S.S.; Zhang, J.; Wang, G.; Berthet, C.; Kaldis, P.; Ping, P.; Maclellan, W.R. Cyclin-dependent kinase 2 signaling regulates myocardial ischemia/reperfusion injury (2008), J. Mol. Cell. Cardiol., 45, 610-616.
[Paoletti 2008] Paoletti, P.; Vila, I.; Rife, M.; Lizcano, J.M.; Alberch, J.; Gines, S. Dopaminergic and glutamatergic signaling crosstalk in Huntingtons disease neurodegeneration: the role of p25/cyclin-dependent kinase 5 (2008), J. Neurosci., 28, 10090-10101.
[Lewis 2008] Lewis, A.E.; Rusten, M.; Hoivik, E.A.; Vikse, E.L.; Hansson, M.L.; Wallberg, A.E.; Bakke, M. Phosphorylation of steroidogenic factor 1 is mediated by cyclin-dependent kinase 7 (2008), Mol. Endocrinol., 22, 91-104.
[Costoya 2008] Costoya, J.A.; Hobbs, R.M.; Pandolfi, P.P. Cyclin-dependent kinase antagonizes promyelocytic leukemia zinc-finger through phosphorylation (2008), Oncogene, 27, 3789-3796.
[Bartova 2008] Bartova, I.; Koca, J.; Otyepka, M. Functional flexibility of human cyclin-dependent kinase-2 and its evolutionary conservation (2008), Protein Sci., 17, 22-33.
[Chen 2008b] Chen, H.; Van Duyne, R.; Zhang, N.; Kashanchi, F.; Zeng, C. A novel binding pocket of cyclin-dependent kinase 2 (2008), Proteins, 74, 122-132.
[Malmstroem 2012] Malmstroem, J.; Viklund, J.; Slivo, C.; Costa, A.; Maudet, M.; Sandelin, C.; Hiller, G.; Olsson, L.L.; Aagaard, A.; Geschwindner, S.; Xue, Y.; Vasaenge, M. Synthesis and structure-activity relationship of 4-(1,3-benzothiazol-2-yl)-thiophene-2-sulfonamides as cyclin-dependent kinase 5 (cdk5)/p25 inhibitors (2012), Bioorg. Med. Chem. Lett., 22, 5919-5923.
[Liang 2015] Liang, K.; Gao, X.; Gilmore, J.M.; Florens, L.; Washburn, M.P.; Smith, E.; Shilatifard, A. Characterization of human cyclin-dependent kinase 12 (CDK12) and CDK13 complexes in C-terminal domain phosphorylation, gene transcription, and RNA processing (2015), Mol. Cell. Biol., 35, 928-938.
[Talapati 2020] Talapati, S.; Nataraj, V.; Pothuganti, M.; Gore, S.; Ramachandra, M.; Antony, T.; More, S.; Krishnamurthy, N. Structure of cyclin-dependent kinase 2 (CDK2) in complex with the specific and potent inhibitor CVT-313 (2020), Acta Crystallogr. Sect. F, 76, 350-356 .
[Beaujois 2017] Beaujois, R.; Ottoni, E.; Zhang, X.; Gagnon, C.; HSine, S.; Mollet, S.; Viranaicken, W.; DesGroseillers, L. The M-phase specific hyperphosphorylation of Staufen2 involved the cyclin-dependent kinase CDK1 (2017), BMC Cell Biol., 18, 25 .
[Naseh 2016] Naseh, G.; Mohammadifard, M.; Mohammadifard, M. Upregulation of cyclin-dependent kinase 7 and matrix metalloproteinase-14 expression contribute to metastatic properties of gastric cancer (2016), IUBMB Life, 2020, 799-805 .
[Mbonye 2018] Mbonye, U.; Wang, B.; Gokulrangan, G.; Shi, W.; Yang, S.; Karn, J. Cyclin-dependent kinase 7 (CDK7)-mediated phosphorylation of the CDK9 activation loop promotes P-TEFb assembly with Tat and proviral HIV reactivation (2018), J. Biol. Chem., 293, 10009-10025 .